Geranyl diphosphate biosynthesis in Fusarium fujikuroi (Bakanae and foot rot disease fungus) (Gibberella fujikuroi)

Class: Isoprenoid biosynthesis

Sub-pathway: geranyl diphosphate from dimethylallyl diphosphate and isopentenyl diphosphate
Step 1 of 1: Farnesyl pyrophosphate synthase, gene FPPS, UniProt Q92235, EC 2.5.1.10, 2.5.1.1
  isopentenyl diphosphate + dimethylallyl diphosphate = (2E)-geranyl diphosphate + diphosphate [RHEA:22408]
  isopentenyl diphosphate + (2E)-geranyl diphosphate = (2E,6E)-farnesyl diphosphate + diphosphate [RHEA:19361]
  Cofactors: Mg(2+)
  Location: Cytoplasm
Step 1 of 1: Geranylgeranyl pyrophosphate synthase, gene GGS, UniProt Q92236, EC 2.5.1.-, 2.5.1.1, 2.5.1.29, 2.5.1.10
  isopentenyl diphosphate + dimethylallyl diphosphate = (2E)-geranyl diphosphate + diphosphate [RHEA:22408]
  isopentenyl diphosphate + (2E)-geranyl diphosphate = (2E,6E)-farnesyl diphosphate + diphosphate [RHEA:19361]
  isopentenyl diphosphate + (2E,6E)-farnesyl diphosphate = (2E,6E,10E)-geranylgeranyl diphosphate + diphosphate [RHEA:17653]
  Cofactors: Mg(2+)
  Location: Cytoplasm
  Function: Catalyzes the trans-addition of the three molecules of IPP onto DMAPP to form geranylgeranyl pyrophosphate.
